Equation: N(6),N(6),N(6)-trimethyl-L-lysyl(4)-[histone H3] + 3 2-oxoglutarate + 3 O2 = L-lysyl(4)-[histone H3] + 3 formaldehyde + 3 succinate + 3 CO2
Left side:
- N(6),N(6),N(6)-trimethyl-L-lysyl(4)-[histone H3]: GENERIC:15537; reactive part N(6),N(6),N(6)-trimethyl-L-lysine residue (CHEBI:61961, position 4)
- 3 x 2-oxoglutarate [2-oxoglutarate(2−)]: CHEBI:16810; formula C5H4O5, charge -2; SMILES O=C([O-])CCC(=O)C(=O)[O-]
- 3 x O2 [dioxygen]: CHEBI:15379; formula O2, charge 0; SMILES O=O
Right side:
- L-lysyl(4)-[histone H3]: GENERIC:15547; reactive part L-lysine residue (CHEBI:29969)
- 3 x formaldehyde: CHEBI:16842; formula CH2O, charge 0; SMILES C=O
- 3 x succinate [succinate(2−)]: CHEBI:30031; formula C4H4O4, charge -2; SMILES O=C([O-])CCC(=O)[O-]
- 3 x CO2 [carbon dioxide]: CHEBI:16526; formula CO2, charge 0; SMILES O=C=O
Reaction SMILES (left to right): *N[C@@H](CCCC[N+](C)(C)C)C(*)=O.O=C([O-])CCC(=O)C(=O)[O-].O=C([O-])CCC(=O)C(=O)[O-].O=C([O-])CCC(=O)C(=O)[O-].O=O.O=O.O=O>>*N[C@@H](CCCC[NH3+])C(*)=O.[H]C([H])=O.[H]C([H])=O.[H]C([H])=O.O=C([O-])CCC(=O)[O-].O=C([O-])CCC(=O)[O-].O=C([O-])CCC(=O)[O-].O=C=O.O=C=O.O=C=O
Status: approved, chemically balanced.

Enzymes curated in Swiss-Prot (22 proteins, 14 organisms):
- Arabidopsis thaliana (Mouse-ear cress): JMJ17 (F4I240; physiological direction left-to-right; experimental; PMID:31038749); JMJ14 (Q8GUI6; physiological direction left-to-right; experimental; PMID:19946624, PMID:20177424, PMID:20202164, PMID:29233856)
- Caenorhabditis elegans: rbr-2 (Q23541; experimental; PMID:17320161)
- Drosophila melanogaster (Fruit fly): Kdm5 (Q9VMJ7; experimental; PMID:17311883, PMID:17351630, PMID:17351631)
- Homo sapiens (Human): KDM5A (P29375; curator inference; PMID:17320160, PMID:17320161, PMID:17320163); KDM5C (P41229; experimental; PMID:26645689); KDM5D (Q9BY66; experimental; PMID:17320160); KDM5B (Q9UGL1; by similarity)
- Mus musculus (Mouse): Kdm5c (P41230; by similarity); Kdm5a (Q3UXZ9; curator inference; PMID:17320161, PMID:17320163); Kdm5d (Q62240; by similarity); Kdm5b (Q80Y84; experimental; PMID:17310255)
- Oryza sativa subsp. japonica (Rice): JMJ703 (Q53WJ1; physiological direction left-to-right; experimental; PMID:23319643, PMID:23357881)
- Saccharomyces cerevisiae (strain ATCC 204508 / S288c) (Baker's yeast): JHD2 (P47156; experimental; PMID:17310255)
- Caenorhabditis briggsae: rbr-2 (Q61T02; by similarity)
- Canis lupus familiaris (Dog) (Canis familiaris): KDM5D (Q30DN6; by similarity); KDM5C (Q38JA7; by similarity)
- Cricetulus griseus (Chinese hamster) (Cricetulus barabensis griseus): KDM5C (P41228; by similarity)
- Danio rerio (Zebrafish) (Brachydanio rerio): kdm5bb (Q6IQX0; by similarity)
- Gallus gallus (Chicken): KDM5B (Q5F3R2; by similarity)
- Pan troglodytes (Chimpanzee): KDM5D (Q5XUN4; by similarity)
- Sus scrofa (Pig): KDM5C (A1YVX4; by similarity)

Literature: PMID:17310255, PMID:23357881, PMID:17320163, PMID:17320160, PMID:17320161

Enzyme classification: EC 1.14.11.67, [histone H3]-trimethyl-L-lysine(4) demethylase
Gene Ontology function: GO:0034647 histone H3K4me/H3K4me2/H3K4me3 demethylase activity
Cross-references: MetaCyc RXN-20594
Comment: Multi-step reaction: RHEA:60212 + RHEA:60216 + RHEA:60220
Rhea entry RHEA:60208.
